Compound: 1,2,3,6,7,8-Hexachlorodibenzodioxin
KEGG compound C18101
Also called: 1,2,3,6,7,8-Hexachlorodibenzo-p-dioxin; 1,2,3,6,7,8-HxCDD; PCDD 67

## Properties
- Formula: C12H2Cl6O2
- Exact mass: 387.8186
- Mol weight: 390.85

## Pathways
- Dioxin degradation (map00621)

## Classification
- Endocrine disrupting compounds > Dioxins and dioxin-like compounds > PCDDs

## Cross-references
- CAS: 57653-85-7
- PubChem: 96024318
- ChEBI: 81503
- NIKKAJI: J34.852J
